dotriacontanoate (cpd25297) in ModelSEED biochemistry

formula C32H63O2, charge -1, mass 480.0; SMILES CCCCCCCCCCCCCCCCCCCCCCCCCCCCCCCC(=O)[O-]; InChIKey ICAIHSUWWZJGHD-UHFFFAOYSA-M

Synonyms: dotriacontanoic acid; lacceric acid; lacceroate; lacceroic acid

MetaCyc CPD-8463

Formed in:
- H2O + NADP + dotriacontanal => NADPH + 2 H+ + dotriacontanoate (rxn36542, EC 1.2.1.5)
- H2O + NAD + dotriacontanal => NADH + 2 H+ + dotriacontanoate (rxn36543, EC 1.2.1.5)